Escherichia coli K-12 MG1655: transport reactions (part 1 of 6)

Source: EcoCyc

Reactions (part 1 of 6):
- a 2,3,4-saturated fatty acid [out] + ATP [in] + coenzyme A [in] + H+ [out] => a 2,3,4-saturated fatty acyl CoA [in] + AMP [in] + diphosphate [in] + H+ [in] (EC 6.2.1.3; TRANS-RXN0-623)
   enzyme: medium-chain acyl-CoA synthetase (transporting), encoded by fadK (b1701); cofactors: Mg2+; evidence: computational, experimental, PMID 12535077, 15213221. Note: FadK has maximal activity with C6:0 and C8:0 substrates [PMID 15213221].
   enzyme: fatty acyl-CoA synthetase (transporting), encoded by fadD (b1805); cofactors: Mg2+; inhibited by thiocyanate, perchlorate; evidence: experimental, PMID 4928881, 12034706. Note: This activity represents the vectorial fatty acid transport described by [PMID 12034706].
- a purine nucleoside [out] => a purine nucleoside [in] (TRANS-RXN0-631; location: inner membrane (sensu Gram-negative Bacteria))
   enzyme: purine nucleoside transporter, encoded by punC (b1660); evidence: experimental, PMID 34413462. Note: The energetics of PunC-mediated transport are not known.
- 4-amino-4-deoxy-α-L-arabinopyranosyl ditrans,octacis-undecaprenyl phosphate [in] => 4-amino-4-deoxy-α-L-arabinopyranosyl ditrans,octacis-undecaprenyl phosphate [out] (TRANS-RXN0-276; location: inner membrane (sensu Gram-negative Bacteria))
   enzyme: undecaprenyl-phosphate-α-L-Ara4N flippase, encoded by arnF (b2258) + arnE (b4544); evidence: experimental, PMID 17928292
- a 1-lyso-2-acyl-sn-glycero-3-phosphoethanolamine [out] <=> a 1-lyso-2-acyl-sn-glycero-3-phosphoethanolamine [in] (TRANS-RXN-294; location: inner membrane (sensu Gram-negative Bacteria))
   enzyme: transport of 2-acyl-1-lysophosphatidylethanolamine, encoded by lplT (b2835); evidence: experimental, PMID 15661733
- 1,6-anhydro-N-acetyl-β-muramate [out] => 1,6-anhydro-N-acetyl-β-muramate [in] (TRANS-RXN0-587; location: inner membrane (sensu Gram-negative Bacteria))
   enzyme: anhydro-N-acetylmuramic acid permease, encoded by murP (b2429); evidence: experimental, PMID 15901686
- L-valine [in] => L-valine [out] (TRANS-RXN0-269; location: inner membrane (sensu Gram-negative Bacteria))
   enzyme: L-valine exporter, encoded by ygaH (b2683) + ygaZ (b2682); evidence: experimental, PMID 17463081. Note: The mechanism of YgaZH mediated L-valine transport is not known.
- cystine [in] => cystine [out] (TRANS-RXN-267; location: inner membrane (sensu Gram-negative Bacteria))
   enzyme: cystine exporter, encoded by yijE (b3943); evidence: experimental, PMID 25346166
- sulfoquinovose [out] => sulfoquinovose [in] (TRANS-RXN0-580; location: inner membrane (sensu Gram-negative Bacteria))
   enzyme: sulfoquinovose transporter, encoded by yihO (b3876); evidence: experimental, PMID 24463506
- S-methyl-L-methionine [out] => S-methyl-L-methionine [in] (TRANS-RXN0-486; location: inner membrane (sensu Gram-negative Bacteria))
   enzyme: S-methyl-L-methionine transporter, encoded by mmuP (b0260); evidence: experimental, PMID 9882684
- pyridoxamine [out] => pyridoxamine [in] (TRANS-RXN0-213; location: inner membrane (sensu Gram-negative Bacteria))
   enzyme: transport of pyridoxamine, gene not recorded (protein pyridoxamine transporter); Km pyridoxamine 11 µM; evidence: experimental, PMID 323431, 6270288
- Co2+ [out] => Co2+ [in] (TRANS-RXN-141A; location: inner membrane (sensu Gram-negative Bacteria))
   enzyme: Co2+ transporter, encoded by corA (b3816); evidence: experimental, PMID 780341
   enzyme: divalent metal ion transporter, encoded by zupT (b3040); inhibited by carbonyl cyanide p-trifluoromethoxyphenylhydrazone, carbonylcyanide m-chlorophenylhydrazone; Km Co2+ 0.91 µM; evidence: experimental, PMID 15716430
- adenine [out] => adenine [in] (TRANS-RXN0-577; location: inner membrane (sensu Gram-negative Bacteria))
   enzyme: adenine transporter, encoded by adeQ (b3664); inhibited by hypoxanthine (competitive), N6-benzoyladenine (competitive), 2,6-diaminopurine (competitive); Km adenine 6.5 µM; evidence: experimental, PMID 24214977
- psicoselysine [out] => psicoselysine [in] (TRANS-RXN0-418; location: inner membrane (sensu Gram-negative Bacteria))
   enzyme: psicoselysine transporter, encoded by frlA (b3370); evidence: computational, experimental, PMID 14641112, 12147680
- thiosulfate [out] => thiosulfate [in] (TRANS-RXN-496; location: inner membrane (sensu Gram-negative Bacteria))
   enzyme: thiosulfate transporter, encoded by tsuA (b2013); evidence: experimental, PMID 32923628
- phosphate [in] => phosphate [out] (TRANS-RXN0-470; location: inner membrane (sensu Gram-negative Bacteria))
   enzyme: putative inorganic phosphate export protein, encoded by yjbB (b4020); evidence: computational, experimental, PMID 21488939
- 3-phenylpropanoate [out] => 3-phenylpropanoate [in] (TRANS-RXN0-282; location: inner membrane (sensu Gram-negative Bacteria))
   enzyme: 3-phenylpropionate transport, encoded by hcaT (b2536); evidence: computational, PMID 16397293
- a lyso-cardiolipin [out] => a lyso-cardiolipin [in] (TRANS-RXN-387; location: inner membrane (sensu Gram-negative Bacteria))
   enzyme: transport of lyso-cardiolipin, encoded by lplT (b2835); evidence: experimental, PMID 26613781
- Cd2+ [out] => Cd2+ [in] (RXN0-10; location: inner membrane (sensu Gram-negative Bacteria))
   enzyme: divalent metal ion transporter, encoded by zupT (b3040); Km Cd2+ 7.2 µM; kcat Cd2+ 0.0616667 /s; evidence: experimental, PMID 20225068, 34793140
- a lysophosphatidylglycerol [out] <=> a lysophosphatidylglycerol [in] (TRANS-RXN-295; location: inner membrane (sensu Gram-negative Bacteria))
   enzyme: transport of lyso-phosphatidylglycerol, encoded by lplT (b2835); evidence: experimental, PMID 26613781
- FMN [in] => FMN [out] (TRANS-RXN0-595; location: inner membrane (sensu Gram-negative Bacteria))
   enzyme: flavin mononucleotide (FMN) export, encoded by yeeO (b1985); evidence: experimental, PMID 25482085
- propanoate [out] => propanoate [in] (TRANS-RXN0-505; location: inner membrane (sensu Gram-negative Bacteria))
   enzyme: propionate transporter, encoded by putP (b1015); evidence: experimental, PMID 17088549
- FAD [in] => FAD [out] (TRANS-RXN-272; location: inner membrane (sensu Gram-negative Bacteria))
   enzyme: flavin adenine dinucleotide (FAD) export, encoded by yeeO (b1985); evidence: experimental, PMID 25482085
- Ni2+ [in] => Ni2+ [out] (TRANS-RXN0-584; location: inner membrane (sensu Gram-negative Bacteria))
   enzyme: Ni2+ exporter, encoded by rcnA (b2106); evidence: experimental, PMID 15805538, 16956381, 21040754
- Mn2+ [in] => Mn2+ [out] (TRANS-RXN0-487; location: inner membrane (sensu Gram-negative Bacteria))
   enzyme: Mn2+ exporter, encoded by mntP (b1821); evidence: experimental, PMID 21908668, 29440394
- (2R,4S)-2-methyl-2,3,3,4-tetrahydroxytetrahydrofuran [in] <=> (2R,4S)-2-methyl-2,3,3,4-tetrahydroxytetrahydrofuran [out] (TRANS-RXN0-453; location: inner membrane (sensu Gram-negative Bacteria))
   enzyme: autoinducer 2 exporter, encoded by tqsA (b1601); evidence: experimental, PMID 16385049
- pyridoxal [out] => pyridoxal [in] (TRANS-RXN0-214; location: inner membrane (sensu Gram-negative Bacteria))
   enzyme: transport of pyridoxal, gene not recorded (protein pyridoxal transporter); inhibited by 4-deoxypyridoxine (competitive); Km pyridoxal 1.2 µM; evidence: experimental, PMID 323431, 6270288
- guanine [out] + H+ [out] => guanine [in] + H+ [in] (TRANS-RXN0-578; location: inner membrane (sensu Gram-negative Bacteria))
   enzyme: guanine transport, encoded by ghxQ (b4464); Km guanine 1.8 µM; evidence: experimental, PMID 24214977
   enzyme: guanine transport, encoded by ghxP (b4064); Km guanine 1.6 µM; evidence: experimental, PMID 24214977
- Fe2+ [out] => Fe2+ [in] (TRANS-RXN-8; location: inner membrane (sensu Gram-negative Bacteria))
   enzyme: divalent metal ion transporter, encoded by zupT (b3040); Km Fe2+ 2.2 µM; kcat Fe2+ 0.0266667 /s; evidence: experimental, PMID 15716430, 34793140
- L-arginine [in] => L-arginine [out] (RXN66-448; location: inner membrane (sensu Gram-negative Bacteria))
   enzyme: L-arginine exporter, encoded by argO (b2923); evidence: experimental, PMID 15150242
- D-glucopyranose [out] => D-glucopyranose [in] (TRANS-RXN0-574; location: inner membrane (sensu Gram-negative Bacteria))
   enzyme: transport of glucose, encoded by malX (b1621); evidence: experimental, PMID 1856179
- preQ0 [out] => preQ0 [in] (TRANS-RXN-412; location: inner membrane (sensu Gram-negative Bacteria))
   enzyme: 7-cyano-7-deazaguanine transporter, encoded by yhhQ (b3471); evidence: experimental, PMID 28208705. Note: The mechanism of YhhQ mediated transport is not known.
- Zn2+ [out] => Zn2+ [in] (RXN0-12; location: inner membrane (sensu Gram-negative Bacteria))
   enzyme: divalent metal ion transporter, encoded by zupT (b3040); inhibited by carbonylcyanide m-chlorophenylhydrazone, carbonyl cyanide p-trifluoromethoxyphenylhydrazone; Km Zn2+ 1.3 µM, Zn2+ 0.71 µM; kcat Zn2+ 0.0766667 /s; evidence: experimental, PMID 34793140, 11790762
- L-canavanine [in] => L-canavanine [out] (TRANS-RXN-325; location: inner membrane (sensu Gram-negative Bacteria))
   enzyme: canavanine exporter, encoded by argO (b2923); evidence: experimental, PMID 15150242
- a drug [in] => a drug [out] (TRANS-RXN0-596; location: inner membrane (sensu Gram-negative Bacteria))
   enzyme: drug efflux pump, encoded by nimT (b1791); evidence: computational, experimental, PMID 25790494, 9529885
- hypoxanthine [out] + H+ [out] => hypoxanthine [in] + H+ [in] (TRANS-RXN0-562; location: inner membrane (sensu Gram-negative Bacteria))
   enzyme: hypoxanthine transport, encoded by ghxP (b4064); inhibited by thioguanine (competitive), azaguanine (competitive), guanine (competitive), N1-methylguanine (competitive), mercaptopurine (competitive); Km hypoxanthine 11.2 µM; evidence: experimental, PMID 24214977
   enzyme: hypoxanthine transport, encoded by ghxQ (b4464); inhibited by guanine (competitive), N1-methylguanine (competitive), azaguanine (competitive), mercaptopurine (competitive), thioguanine (competitive); Km hypoxanthine 22.5 µM; evidence: experimental, PMID 24214977
- D-fructose [out] + PTS Enzyme I-Nτ-phospho-L-histidine [in] => D-fructose 1-phosphate [in] + PTS enzyme I [in] (TRANS-RXN0-582; location: inner membrane (sensu Gram-negative Bacteria))
   enzyme: transport and phosphorylation of D-fructose, encoded by fruA (b2167) + fruB (b2169); evidence: computational, experimental, PMID 3076173
- 2-nitroimidazole [in] => 2-nitroimidazole [out] (TRANS-RXN-273; location: inner membrane (sensu Gram-negative Bacteria))
   enzyme: nitroimidazole export, encoded by nimT (b1791); evidence: experimental, PMID 25790494
- Co2+ [in] => Co2+ [out] (TRANS-RXN0-585; location: inner membrane (sensu Gram-negative Bacteria))
   enzyme: Co2+ exporter, encoded by rcnA (b2106); evidence: experimental, PMID 15805538, 21040754
- D-serine [out] => D-serine [in] (TRANS-RXN0-495; location: inner membrane (sensu Gram-negative Bacteria))
   enzyme: D-serine transporter, encoded by dsdX (b2365); evidence: computational, PMID 16952954
- biotin [out] => biotin [in] (TRANS-RXN0-240; location: inner membrane (sensu Gram-negative Bacteria))
   enzyme: biotin transporter, encoded by bioP (b3827); inhibited by iodoacetate, hydrogen cyanide, azide, 2,4-dinitrophenol, carbonylcyanide m-chlorophenylhydrazone; Km biotin 0.27 µM, biotin 0.074 µM, biotin 0.14 µM; evidence: experimental. Note: The mechanism of transport is not clear - both energy dependent and energy independent biotin uptake have been reported [PMID 4616949, 3890946].
- ethidium [in] => ethidium [out] (TRANS-RXN0-539; location: inner membrane (sensu Gram-negative Bacteria))
   enzyme: ethidium exporter, encoded by tehA (b1429); evidence: experimental, PMID 9021204
- 1-(β-D ribofuranosyl)nicotinamide [out] => 1-(β-D ribofuranosyl)nicotinamide [in] (TRANS-RXN0-481; location: inner membrane (sensu Gram-negative Bacteria))
   enzyme: nicotinamide riboside transporter, encoded by pnuC (b0751); evidence: experimental, PMID 15561822
- pyridoxine [out] => pyridoxine [in] (TRANS-RXN0-205; location: inner membrane (sensu Gram-negative Bacteria))
   enzyme: pyridoxine transporter, gene not recorded; Km pyridoxine 2.2 µM; evidence: experimental, PMID 323431, 6250600
- cyanate [out] => cyanate [in] (TRANS-RXN-14; location: inner membrane (sensu Gram-negative Bacteria))
   enzyme: cyanate transporter, encoded by cynX (b0341); evidence: computational, PMID 9529885
- β-maltose [out] => β-maltose [in] (TRANS-RXN0-575; location: inner membrane (sensu Gram-negative Bacteria))
   enzyme: transport of maltose, encoded by malX (b1621); evidence: experimental, PMID 1856179
- D-fructosyl-L-lysine [out] => D-fructosyl-L-lysine [in] (TRANS-RXN0-417; location: inner membrane (sensu Gram-negative Bacteria))
   enzyme: fructoselysine transporter, encoded by frlA (b3370); evidence: computational, experimental, PMID 14641112
- Mn2+ [out] => Mn2+ [in] (RXN0-16; location: inner membrane (sensu Gram-negative Bacteria))
   enzyme: divalent metal ion transporter, encoded by zupT (b3040); Km Mn2+ 1.16 µM; evidence: experimental, PMID 20225068
- acetoacetate [out] => acetoacetate [in] (TRANS-RXN0-281; location: inner membrane (sensu Gram-negative Bacteria))
   enzyme: acetoacetate transporter, encoded by atoE (b2223); evidence: experimental, PMID 16153782
- a glycerophosphodiester [out] + ATP [in] + H2O [in] => a glycerophosphodiester [in] + ADP [in] + phosphate [in] + H+ [in] (EC 7.6.2.10; TRANS-RXN0-573; location: inner membrane (sensu Gram-negative Bacteria))
   enzyme: transport of a glycerophosphodiester, encoded by ugpB (b3453) + ugpE (b3451) + ugpA (b3452) + ugpC (b3450); evidence: experimental, PMID 2842304
- H2O [in] + ATP [in] + D-methionine [out] => phosphate [in] + ADP [in] + D-methionine [in] + H+ [in] (EC 7.4.2.11; TRANS-RXN0-202; location: inner membrane (sensu Gram-negative Bacteria))
   enzyme: methionine transport, encoded by metQ (b0197) + metI (b0198) + metN (b0199); inhibited by L-methionine (competitive); evidence: experimental, PMID 12819857, 12169620
- D-cystine [out] + ATP [in] + H2O [in] => D-cystine [in] + ADP [in] + phosphate [in] + H+ [in] (EC 7.4.2.12; TRANS-RXN-290; location: inner membrane (sensu Gram-negative Bacteria))
   enzyme: D-cystine ABC transporter, encoded by tcyJ (b1920) + tcyL (b1918) + tcyN (b1917); evidence: experimental, PMID 26350134
- Cu+ [in] + ATP [in] + H2O [in] => Cu+ [out] + ADP [in] + phosphate [in] + H+ [in] (EC 7.2.2.8; RXN-14455; location: inner membrane (sensu Gram-negative Bacteria))
   enzyme: Cu+ exporting P-type ATPase, encoded by copA (b0484); Km ATP 500 µM, Cu+ 1.5 µM; evidence: experimental, PMID 10639134, 12832075, 12351646
- ATP [in] + H2O [in] + D-xylose [out] => ADP [in] + phosphate [in] + H+ [in] + D-xylose [in] (EC 7.5.2.13, 7.5.2.10; ABC-33-RXN; location: inner membrane (sensu Gram-negative Bacteria))
   enzyme: transport of D-xylose, encoded by xylF (b3566) + xylH (b3568) + xylG (b3567); evidence: computational, experimental, PMID 8041620, 9673030, 8581399
- ATP [in] + L-histidine [out] + H2O [in] => ADP [in] + phosphate [in] + L-histidine [in] + H+ [in] (EC 7.4.2.1; ABC-14-RXN; location: inner membrane (sensu Gram-negative Bacteria))
   enzyme: histidine ABC transporter, encoded by hisJ (b2309) + hisQ (b2308) + hisM (b2307) + hisP (b2306); evidence: author statement, PMID 6449635
- L-methionine S-oxide [out] + H2O [in] + ATP [in] => L-methionine S-oxide [in] + phosphate [in] + H+ [in] + ADP [in] (TRANS-RXN0-511; location: inner membrane (sensu Gram-negative Bacteria))
   enzyme: L-methionine S-oxide transport, encoded by metQ (b0197) + metI (b0198) + metN (b0199); evidence: experimental, PMID 318639
- a polymyxin [membrane] + ATP [in] + H2O [in] => a polymyxin [out] + ADP [in] + phosphate [in] + H+ [in] (EC 7.6.2; TRANS-RXN-378; location: extracellular space to cytosol)
   enzyme: colisitin efflux pump, encoded by macA (b0878) + macB (b0879) + tolC (b3035); evidence: experimental, PMID 29109272
- an aminoalkylphosphonate [out] + ATP [in] + H2O [in] => an aminoalkylphosphonate [in] + ADP [in] + phosphate [in] + H+ [in] (EC 7.3.2.2; TRANS-RXN-238; location: inner membrane (sensu Gram-negative Bacteria))
   enzyme: aminoalkylphosphonate ABC transporter, encoded by phnD (b4105) + phnE_1 (b4104) + phnC (b4106); evidence: experimental, PMID 15342581, 16751609. Note: Please note: this transport reaction will only occur in phosphonate metabolizing mutants of E. coli K-12 [phn (EcoK+)] (see [PMID 2155195].
- ATP [in] + a dipeptide [out] + H2O [in] => ADP [in] + phosphate [in] + a dipeptide [in] + H+ [in] (EC 7.4.2.9; ABC-8-RXN; location: inner membrane (sensu Gram-negative Bacteria))
   enzyme: Transport of a dipeptide, encoded by dppA (b3544) + dppC (b3542) + dppB (b3543) + dppF (b3540) + dppD (b3541); evidence: computational, experimental, PMID 7536291, 6389761, 10537211
- ATP [in] + D-ribopyranose [out] + H2O [in] => ADP [in] + phosphate [in] + D-ribopyranose [in] + H+ [in] (EC 3.6.3.17; ABC-28-RXN; location: inner membrane (sensu Gram-negative Bacteria))
   enzyme: transport of D-ribose, encoded by rbsB (b3751) + rbsC (b3750) + rbsA (b3749); evidence: experimental, PMID 25533465, 6327617
- ATP [in] + a ferric hydroxamate complex [out] + H2O [in] => ADP [in] + phosphate [in] + a ferric hydroxamate complex [in] + H+ [in] (EC 7.2.2.16; ABC-11-RXN; location: inner membrane (sensu Gram-negative Bacteria))
   enzyme: iron (III) hydroxamate ABC transporter, encoded by fhuD (b0152) + fhuB (b0153) + fhuC (b0151); evidence: experimental, PMID 9613584
- maltotetraose [out] + ATP [in] + H2O [in] => ADP [in] + maltotetraose [in] + phosphate [in] + H+ [in] (EC 7.5.2.1; TRANS-RXN0-504; location: inner membrane (sensu Gram-negative Bacteria))
   enzyme: maltotetraose ABC transporter, encoded by malE (b4034) + malG (b4032) + malF (b4033) + malK (b4035); evidence: experimental, PMID 6997044
- K+ [out] + H2O [in] + ATP [in] => K+ [in] + phosphate [in] + ADP [in] + H+ [in] (EC 7.2.2.6; TRANS-RXN-2; location: inner membrane (sensu Gram-negative Bacteria))
   enzyme: K+ transporting ATPase, encoded by kdpC (b0696) + kdpB (b0697) + kdpA (b0698) + kdpF (b4513); inhibited by dicyclohexylcarbodiimide, vanadate, N-ethylmaleimide; Km ATP 80 µM, K+ 2 µM, K+ 10 µM; evidence: experimental, PMID 8499455, 2849541
- taurine [out] + ATP [in] + H2O [in] => taurine [in] + ADP [in] + phosphate [in] + H+ [in] (EC 7.6.2.7; ABC-64-RXN; location: inner membrane (sensu Gram-negative Bacteria))
   enzyme: taurine ABC transporter, encoded by tauB (b0366) + tauC (b0367) + tauA (b0365); evidence: experimental, PMID 8808933, 10781534
- ATP [in] + putrescine [out] + H2O [in] => ADP [in] + phosphate [in] + putrescine [in] + H+ [in] (EC 7.6.2.11, 7.6.2.16; ABC-25-RXN; location: inner membrane (sensu Gram-negative Bacteria))
   enzyme: transport of putresince, encoded by potF (b0854) + potI (b0857) + potH (b0856) + potG (b0855); Km putrescine 0.57 µM; evidence: experimental, PMID 9651355, 8416922
   enzyme: putrescine/spermidine ABC transporter, encoded by potD (b1123) + potC (b1124) + potB (b1125) + potA (b1126); evidence: experimental, PMID 1939142
- α-D-galactofuranose [out] + ATP [in] + H2O [in] => α-D-galactofuranose [in] + phosphate [in] + ADP [in] + H+ [in] (EC 7.5.2.9; TRANS-RXN0-491; location: inner membrane (sensu Gram-negative Bacteria))
   enzyme: transport of α-D-galactofuranose, encoded by ytfQ (b4227) + ytfT (b4230) + ytfR (b4485) + yjfF (b4231); evidence: computational, experimental, PMID 19744923, 9593292
- thiamine diphosphate [in] + phosphate [in] + n H+ [out] => thiamine triphosphate [in] + H2O [in] + n H+ [in] (RXN0-7041; location: inner membrane (sensu Gram-negative Bacteria))
   enzyme: thiamin triphosphate synthase, encoded by atpC (b3731) + atpH (b3735) + atpA (b3734) + atpG (b3733) + atpD (b3732) + atpE (b3737) + atpF (b3736) + atpB (b3738); evidence: experimental, PMID 23323214
- ATP [in] + cob(I)alamin [out] + H2O [in] => ADP [in] + phosphate [in] + cob(I)alamin [in] + H+ [in] (EC 7.6.2.8; ABC-5-RXN; location: inner membrane (sensu Gram-negative Bacteria))
   enzyme: vitamin B12 ABC transporter, encoded by btuF (b0158) + btuC (b1711) + btuD (b1709); Km ATP 53 µM, ATP 77 µM; kcat ATP 0.3 /s, ATP 1.39 /s; evidence: computational, experimental, PMID 8789466, 11790740, 16331991, 21345797
- (2R,4S)-2-methyl-2,3,3,4-tetrahydroxytetrahydrofuran [out] + ATP [in] + H2O [in] => (2R,4S)-2-methyl-2,3,3,4-tetrahydroxytetrahydrofuran [in] + ADP [in] + phosphate [in] + H+ [in] (EC 7.6.2.13; TRANS-RXN0-454; location: inner membrane (sensu Gram-negative Bacteria))
   enzyme: Autoinducer-2 ABC transporter, encoded by lsrA (b1513) + lsrC (b1514) + lsrD (b1515) + lsrB (b1516); evidence: experimental, PMID 15601708, 15743955
- ferrichrome [out] + ATP [in] + H2O [in] => ferrichrome [in] + ADP [in] + phosphate [in] + H+ [in] (EC 3.6.3.34; TRANS-RXN-298; location: inner membrane (sensu Gram-negative Bacteria))
   enzyme: ferrichrome ABC transporter, encoded by fhuD (b0152) + fhuB (b0153) + fhuC (b0151); evidence: experimental, PMID 9613584
- L-cysteine [in] + ATP [in] + H2O [in] => L-cysteine [out] + ADP [in] + phosphate [in] + H+ [in] (EC 7.4.2; RXN0-3; location: inner membrane (sensu Gram-negative Bacteria))
   enzyme: L-cysteine exporter, encoded by cydC (b0886) + cydD (b0887); evidence: experimental, PMID 16040611
- ATP [in] + L-ornithine [out] + H2O [in] => ADP [in] + phosphate [in] + L-ornithine [in] + H+ [in] (EC 7.4.2.1; ABC-37-RXN; location: inner membrane (sensu Gram-negative Bacteria))
   enzyme: transport of L-ornithine, encoded by argT (b2310) + hisM (b2307) + hisP (b2306) + hisQ (b2308); evidence: author statement, PMID 18634750
- L-cystine + ATP [in] + H2O [in] => L-cystine + phosphate [in] + H+ [in] + ADP [in] (EC 7.4.2.12; TRANS-RXN0-593; location: inner membrane (sensu Gram-negative Bacteria))
   enzyme: L-cystine ABC transporter, encoded by tcyJ (b1920) + tcyL (b1918) + tcyN (b1917); activated by D-cysteine; inhibited by L-cysteine, L-cystathionine, meso-diaminopimelate; Km L-cystine 0.03 µM, L-cystine 1.25 µM; evidence: computational, experimental, PMID 25139244, 11421275, 26350134
- ATP [in] + L-aspartate [out] + H2O [in] => L-aspartate [in] + ADP [in] + phosphate [in] + H+ [in] (EC 7.4.2.1; TRANS-RXN0-222; location: inner membrane (sensu Gram-negative Bacteria))
   enzyme: transport of L-aspartate, encoded by gltL (b0652) + gltJ (b0654) + gltK (b0653) + gltI (b0655); Km L-aspartate 0.5 µM; evidence: computational, experimental, PMID 336628, 9593292
- meso-diaminopimelate [out] + ATP [in] + H2O [in] => meso-diaminopimelate [in] + ADP [in] + phosphate [in] + H+ [in] (EC 7.4.2; TRANS-RXN-291; location: inner membrane (sensu Gram-negative Bacteria))
   enzyme: diaminopimelate ABC transporter, encoded by tcyJ (b1920) + tcyL (b1918) + tcyN (b1917); evidence: experimental, PMID 26350134
- a quaternary amine [out] + H2O [in] + ATP [in] => a quaternary amine [in] + phosphate [in] + ADP [in] + H+ [in] (EC 7.6.2.9; RXN-8638; location: inner membrane (sensu Gram-negative Bacteria))
   enzyme: transport of a quarternary amine, encoded by proX (b2679) + proW (b2678) + proV (b2677); evidence: experimental, PMID 2949137, 2837616, 2682642, 23249124
- ATP [in] + sn-glycerol 3-phosphate [out] + H2O [in] => ADP [in] + phosphate [in] + sn-glycerol 3-phosphate [in] + H+ [in] (EC 7.6.2.10; ABC-34-RXN; location: inner membrane (sensu Gram-negative Bacteria))
   enzyme: transport of glycerol-3-phosphate, encoded by ugpB (b3453) + ugpE (b3451) + ugpA (b3452) + ugpC (b3450); evidence: computational, experimental, PMID 8789466, 6281238, 2842304, 23013274
- ATP [in] + L-isoleucine [out] + H2O [in] => ADP [in] + phosphate [in] + L-isoleucine [in] + H+ [in] (EC 7.4.2.2; ABC-15-RXN; location: inner membrane (sensu Gram-negative Bacteria))
   enzyme: transport of L-isoleucine, encoded by livJ (b3460) + livM (b3456) + livH (b3457) + livG (b3455) + livF (b3454); Km L-isoleucine 8 µM; evidence: experimental, PMID 14702302
- lanthionine [out] + ATP [in] + H2O [in] => lanthionine [in] + ADP [in] + phosphate [in] + H+ [in] (EC 7.4.2; TRANS-RXN0-513; location: inner membrane (sensu Gram-negative Bacteria))
   enzyme: lanthionine ABC transporter, encoded by tcyJ (b1920) + tcyL (b1918) + tcyN (b1917); evidence: experimental, PMID 26350134
- Pb2+ [in] + ATP [in] + H2O [in] => Pb2+ [out] + ADP [in] + phosphate [in] + H+ [in] (EC 7.2.2; TRANS-RXN-452; location: inner membrane (sensu Gram-negative Bacteria))
   enzyme: Pb2+-exporting ATPase, encoded by zntA (b3469); evidence: experimental, PMID 9830000, 12746428
- Mg2+ [out] + H2O [in] + ATP [in] => Mg2+ [in] + phosphate [in] + ADP [in] + H+ [in] (EC 7.2.2.14; TRANS-RXN-250; location: inner membrane (sensu Gram-negative Bacteria))
   enzyme: Mg2+ transporting P-type ATPase, encoded by mgtA (b4242); evidence: computational, PMID 9622348. Note: The transport mechanism of MgtA is described by a Post-Albers cycle (see [PMID 15110265]); by this scheme MgtA catalyses the following reaction: Mg2+(out) + counter ion (in) + ATP → Mg2+(in) + counter ion (out) + ADP + Pi. The stoichiometry of transport and the identity of the counter ion are not known.
- ATP [in] + ferric dicitrate [out] + H2O [in] => ADP [in] + phosphate [in] + ferric dicitrate [in] + H+ [in] (EC 7.2.2.18; ABC-9-RXN; location: inner membrane (sensu Gram-negative Bacteria))
   enzyme: transport of ferric dicitrate, encoded by fecB (b4290) + fecD (b4288) + fecC (b4289) + fecE (b4287); evidence: computational, experimental, PMID 2651410, 7007312, 17660286
- L-lysine [out] + ATP [in] + H2O [in] => L-lysine [in] + ADP [in] + phosphate [in] + H+ [in] (EC 7.4.2.1; ABC-3-RXN; location: inner membrane (sensu Gram-negative Bacteria))
   enzyme: transport of L-lysine, encoded by argT (b2310) + hisM (b2307) + hisP (b2306) + hisQ (b2308); evidence: author statement, PMID 18634750
